Organism: Streptococcaceae
Source: RegPrecise 3
Regulator type: Transcription factor
Regulation mode: repressor
Genomes: Streptococcus pyogenes M1 GAS (14 genes); Streptococcus pneumoniae TIGR4 (10 genes); Streptococcus agalactiae 2603V/R (16 genes); Streptococcus mutans UA159 (4 genes); Streptococcus uberis 0140J (8 genes); Lactococcus lactis subsp. cremoris SK11 (4 genes); Lactococcus lactis subsp. lactis Il1403 (5 genes); Streptococcus thermophilus CNRZ1066 (4 genes); Streptococcus mitis B6 (8 genes); Streptococcus sanguinis SK36 (7 genes); Streptococcus suis 05ZYH33 (6 genes); Streptococcus gordonii str. Challis substr. CH1 (6 genes); Streptococcus dysgalactiae subsp. equisimilis GGS_124 (20 genes); Streptococcus equi subsp. zooepidemicus MGCS10565 (14 genes); Streptococcus gallolyticus UCN34 (5 genes)
Most common sites: AATTAACTGGTTAATG, AATTAACTGGTTAATA, TATTAACTGGTTAAGT, ACTTAACTGGTTAAGT, ACTTAACCAGTTAAAT, ACTTAACTGGTCAATT

Regulated gene orthologs, most conserved first:
- adcR (Zinc homeostasis trancsriptional regulator AdcR, MarR family): 15 of 15 genomes (SPy0092, SP_2172, SAG0154, SMU.1995c, SUB0110, LACR_2420, L168265, str0185, smi_2027, SSA_0135, SSU05_0109, SGO_1939, SDEG_0126, Sez_0103, GALLO_0079)
- adcC (Zinc ABC transporter, ATP-binding protein): 15 of 15 genomes (SPy0093, SP_2171, SAG0155, SMU.1994, SUB0111, LACR_2418, L166512, str0186, smi_2026, SSA_0136, SSU05_0110, SGO_1938, SDEG_0127, Sez_0104, GALLO_0080)
- adcB (Zinc ABC transporter, permease protein): 15 of 15 genomes (SPy0094, SP_2170, SAG0156, SMU.1993, SUB0112, LACR_2417, L165709, str0187, smi_2025, SSA_0137, SSU05_0111, SGO_1937, SDEG_0128, Sez_0105, GALLO_0081)
- adcA (Zinc ABC transporter, substrate-binding protein): 15 of 15 genomes (SPy0714, SP_2169, SAG0535, SMU.1302, SUB0634, LACR_2419, L167426, str0860, smi_2024, SSA_0138, SSU05_0112, SGO_1936, SDEG_0674, Sez_0736, GALLO_0737)
- rpsN2 (Small subunit ribosomal protein S14, zinc-independent): 6 of 15 genomes (SPy1871, SAG1754, L110165, SSU05_1535, Sez_0290, GALLO_1972)
- phtD2 (Histidine triad protein): 6 of 15 genomes (SP_1004, smi_1141, SSA_1339, SGO_1313, SDEG_0918, Sez_1017)
- inlA (Predicted internalin A precursor): 5 of 15 genomes (SPy1361, SAG0907, SUB1212, SDEG_1372, Sez_0679)
- lmb (Laminin-binding surface lipoprotein): 5 of 15 genomes (SPy2007, SAG1234, SUB0884, SDEG_0935, Sez_1736)
- phtD (Histidine triad protein): 5 of 15 genomes (SPy2006, SAG1233, SUB0885, SDEG_0936, Sez_1735)
- lmb2 (Laminin-binding surface lipoprotein): 5 of 15 genomes (SAG1938, SSA_1340, SGO_1314, SDEG_0916, Sez_1018)
- adhB1 (Alcohol dehydrogenase, zinc dependent (EC 1.1.1.1)): 4 of 15 genomes (SPy0044, SAG0054, SDEG_0062, Sez_0046)
- cspZ (Emm-like cell surface protein): 4 of 15 genomes (SAG0771, SUB0207, SDEG_0805, Sez_1802)
- dppA (Predicted dipeptide-binding ABC transporter, substrate-binding protein): 3 of 15 genomes (SPy2000, SAG0187, SDEG_0944)
- dppB (Predicted dipeptide-binding ABC transporter, permease protein 1): 3 of 15 genomes (SPy2001, SAG0188, SDEG_0942)
- dppC (Predicted dipeptide-binding ABC transporter, permease protein 2): 3 of 15 genomes (SPy2002, SAG0189, SDEG_0941)
- dppD (Predicted dipeptide-binding ABC transporter, ATP-binding protein 1): 3 of 15 genomes (SPy2003, SAG0190, SDEG_0940)
- dppE (Predicted dipeptide-binding ABC transporter, ATP-binding protein 2): 3 of 15 genomes (SPy2004, SAG0191, SDEG_0939)
- inlA2 (Predicted internalin A precursor): 3 of 15 genomes (SSU05_1267, SDEG_0377, Sez_1790)
- phtA (Histidine triad protein): 2 of 15 genomes (SP_1175, SSA_1991)
- phtB (Histidine triad protein): 2 of 15 genomes (SP_1174, smi_1142)
- lmb3 (Laminin-binding surface lipoprotein): 2 of 15 genomes (SP_1002, smi_1143)
- adhA2 (Alcohol dehydrogenase, zinc-containing): 2 of 15 genomes (SP_2055, smi_0203)

Regulog: AdcR - Streptococcaceae
Biological process: Zinc homeostasis
Effector: Zinc ion, (Zn2+)
Regulator family: MarR
